MNXR135964: Phospholipase A2 (phosphatidate, n-C18:1) (periplasm)

Reaction: octadecenoate (MNXM65309) + 1-octadec-11-enoyl-sn-glycerol 3-phosphate (MNXM732146) = 1,2-dioctadec-11-enoyl-sn-glycerol 3-phosphate (MNXM90511) + H2O (WATER)
Not balanced or not checked.
Compounds:
- octadecenoate (MNXM65309; chebi:78049), CO2*, charge -1, SMILES [*]C(=O)[O-]
- 1-octadec-11-enoyl-sn-glycerol 3-phosphate (MNXM732146; seedM:cpd15328)
- 1,2-dioctadec-11-enoyl-sn-glycerol 3-phosphate (MNXM90511; biggM:pa181), C39H72O8P, charge -1, SMILES CCCCCCC=CCCCCCCCCCC(=O)OCC(COP(=O)([O-])O)OC(=O)CCCCCCCCCC=CCCCCCC
- H2O (WATER; mnx:WATER), H2O, charge 0, SMILES [H]O[H]
EC numbers: 3.1.1.4 (phospholipase A2)

The same reaction in each source database:
- ModelSEED rxn09150 (Phospholipase A2 (phosphatidate, n-C18:1) (periplasm); PLIPA2A181pp; Phospholipase A2 (phosphatidate, n-C18:1)): H2O + 1,2-dioctadec-11-enoyl-sn-glycerol 3-phosphate = H+ + octadecenoate + 1-octadec-11-enoyl-sn-glycerol 3-phosphate
